Takeda G protein‑coupled receptor 5 in microvascular endothelial cell dysfunction in diabetic retinopathy (Review)
Role of Takeda G protein‑coupled receptor 5 in microvascular endothelial cell dysfunction in diabetic retinopathy (Review). Miao Zhang, et al. Exp Ther Med. 2022 Nov;24(5):674. PMC9500485, F4

TGR5 regulates inflammation to improve vascular endothelial dysfunction in DR. TGR5 activation can in turn activate the cAMP-PKA pathway through the cAMP pathway, which leads to the upregulation of the expression and the activity levels of CREB, ultimately causing downregulation of the expression levels of IL-1β and IL-6 and upregulation of the expression of IL-10. Stimulation of the TGR5-Rho-ROCK pathway and GLP-1 secretion can inhibit inflammatory transforming factor production and the inflammatory response (shown by the red downward arrows in the figure), ultimately delaying EC injury. TGR5, Takeda G protein-coupled receptor; DR, diabetic retinopathy; EC, endothelial cell; cAMP, cyclin AMP; PKA, protein kinase A; CREB, cAMP response element binding protein; ROCK, Rho-associated protein kinase; GLP-1, glucagon-like peptide-1.

Text mining of the figure suggests these Homo sapiens genes: IL10, CREB1, CREB3, CREB5, CREB3L1, CREB3L2, CREB3L3, CREB3L4, CREM, ATF1, ATF2, RHO, RHOD, RHOA, RHOB, RHOC, ROCK1, ROCK2, TNF, IL13, IL6, GCG, GLP1R, ZGLP1, NFKB1, ICAM1
